HYPK (chromosome 15 open reading frame 63)
Signalling relations curated in SPIKE. Organism: Homo sapiens.

- Interacts with: RHOXF2 (Y2H) [PMID 16189514]; RBPMS (Y2H) [PMID 16189514]; MDFI (Y2H) [PMID 16189514]; QKI (Y2H) [PMID 16713569]; NELFCD (Y2H) [PMID 16169070]; CHD3 (Y2H) [PMID 16169070]; PSME3 (Y2H) [PMID 16189514]; GC (Y2H) [PMID 16169070]